Pfkp: innate immunity interactions
Curated in InnateDB. Organism: Mus musculus.

- Pfkp interacts with Irf8 (physical association; Pfkp dna). chromatin immunoprecipitation array, macrophage, ascites, PMID 21731497